Text mining of the figure suggests these Homo sapiens genes: FANCC, ADAM18, CFP, RAX2

Caption: Gene loci underlying MD (Gray) and/or AMD (Green) conditions were submitted to Ingenuity (http://www.ingenuity.com/) and String databases (http://string.embl.de/) to define potential functional interacting pathways. The generation of a single interactome suggests that the MD/AMD gene loci/gene products considered are functionally related. Ingenuity incorporated additional gene loci/proteins (yellow) as part of the pathway stemming from the initial input of the disease genes. Direct interactions are shown in solid lines (for example, protein to protein binding, phosphorylation, etc.); indirect interactions are shown in dashed lines (for example, effects through signaling pathways, expression); and undefined interactions are shown as red lines. Proteins are also functional coded: Cytokine/growth factorIon channelChemical/toxicantPeptidaseEnzymeTranscription regulatorG-protein coupled receptorTransmembrane receptorGroup/complex/other transporterGrowth factorUndefined
Paper: Genetics and molecular pathology of Stargardt-like macular degeneration. Vidyullatha Vasireddy, et al. Prog Retin Eye Res. ;29(3):191-207. PMC3059896, F2
Pathway figure: Genetics and molecular pathology of Stargardt-like macular degeneration
